Reaction: ATP + L-2-Amino-5-hydroxyvalerate <-> ADP + 5-O-Phosphono-L-2-amino-5-hydroxypentanoate (SABIO-RK)

Escherichia coli: homoserine kinase (EC 2.7.1.39), thrB (P00547). Source: Substrate specificity and identification of functional groups of homoserine kinase from Escherichia coli (PMID 8973190).
  - ATP + L-2-Amino-5-hydroxyvalerate => 5-O-Phosphono-L-2-amino-5-hydroxypentanoate + ADP; rate law Michaelis-Menten; recombinant; 30 °C; kcat 2.5 ± 0.4 s^-1, kcat/Km(L-2-Amino-5-hydroxyvalerate) 2300 ± 300 M^-1 s^-1, concentration(ATP) 0.002 M, Km(L-2-Amino-5-hydroxyvalerate) 0.0011 ± 0.0005 M